# PLCB3-PARD3-PARD6A complex

Organism: Homo sapiens

## Subunits
Partitioning defective 3 homolog (PARD3, UniProt Q8TEW0). Adapter protein involved in asymmetrical cell division and cell polarization processes. Seems to play a central role in the formation of epithelial tight junctions. Targets the phosphatase PTEN to cell junctions. Association with PARD6B may prevent the interaction of PARD3 with F11R/JAM1, thereby preventing tight junction assembly. The PARD6-PARD3 complex links GTP-bound Rho small GTPases to atypical protein kinase C proteins. Required for establishment of neuronal polarity and normal axon formation in cultured hippocampal neurons
Partitioning defective 6 homolog alpha (PARD6A, UniProt Q9NPB6). Adapter protein involved in asymmetrical cell division and cell polarization processes. Probably involved in the formation of epithelial tight junctions. Association with PARD3 may prevent the interaction of PARD3 with F11R/JAM1, thereby preventing tight junction assembly. The PARD6-PARD3 complex links GTP-bound Rho small GTPases to atypical protein kinase C proteins
1-phosphatidylinositol 4,5-bisphosphate phosphodiesterase beta-3 (PLCB3, UniProt Q01970), EC 3.1.4.11. The production of the second messenger molecules diacylglycerol (DAG) and inositol 1,4,5-trisphosphate (IP3) is mediated by activated phosphatidylinositol-specific phospholipase C enzymes.